Branched-chain fatty acid metabolism in Homo sapiens (Human)

Class: Lipid metabolism

Member: ATP-binding cassette sub-family D member 3, gene ABCD3, UniProt P28288, EC 3.1.2.-, 7.6.2.-
  a long-chain fatty acyl-CoA + H2O => a long-chain fatty acid + CoA + H(+) [RHEA:67680] PMID:24333844, PMID:29397936, PMID:39223112, PMID:41428872
  a long-chain fatty acid(in) + ATP + H2O => a long-chain fatty acid(out) + ADP + phosphate + H(+) [RHEA:67684] PMID:24333844, PMID:29397936, PMID:39223112, PMID:41428872
  a very long-chain fatty acyl-CoA + H2O => a very long-chain fatty acid + CoA + H(+) [RHEA:67072] PMID:29397936
  a very long-chain fatty acid(in) + ATP + H2O => a very long-chain fatty acid(out) + ADP + phosphate + H(+) [RHEA:67080] PMID:29397936
  phytanoyl-CoA + H2O => 3,7,11,15-tetramethylhexadecanoate + CoA + H(+) [RHEA:40419] PMID:39223112, PMID:41428872
  3,7,11,15-tetramethylhexadecanoate(in) + ATP + H2O => 3,7,11,15-tetramethylhexadecanoate(out) + ADP + phosphate + H(+) [RHEA:86875] PMID:39223112, PMID:41428872
  pristanoyl-CoA + H2O => 2,6,10,14-tetramethylpentadecanoate + CoA + H(+) [RHEA:40415] PMID:24333844, PMID:29397936
  2,6,10,14-tetramethylpentadecanoate(in) + ATP + H2O => 2,6,10,14-tetramethylpentadecanoate(out) + ADP + phosphate + H(+) [RHEA:67688] PMID:24333844, PMID:29397936
  hexadecanedioyl-CoA + H2O => hexadecanedioate + CoA + H(+) [RHEA:67696] PMID:24333844, PMID:29397936
  hexadecanedioate(in) + ATP + H2O = hexadecanedioate(out) + ADP + phosphate + H(+) [RHEA:67692] PMID:24333844, PMID:29397936
  (5Z,8Z,11Z,14Z,17Z)-eicosapentaenoyl-CoA + H2O => (5Z,8Z,11Z,14Z,17Z)-eicosapentaenoate + CoA + H(+) [RHEA:67712] PMID:24333844, PMID:29397936
  (5Z,8Z,11Z,14Z,17Z)-eicosapentaenoate(in) + ATP + H2O => (5Z,8Z,11Z,14Z,17Z)-eicosapentaenoate(out) + ADP + phosphate + H(+) [RHEA:67708] PMID:24333844, PMID:29397936
  (4Z,7Z,10Z,13Z,16Z,19Z)-docosahexaenoyl-CoA + H2O => (4Z,7Z,10Z,13Z,16Z,19Z)-docosahexaenoate + CoA + H(+) [RHEA:67700] PMID:24333844, PMID:29397936
  (4Z,7Z,10Z,13Z,16Z,19Z)-docosahexaenoate(in) + ATP + H2O => (4Z,7Z,10Z,13Z,16Z,19Z)-docosahexaenoate(out) + ADP + phosphate + H(+) [RHEA:67704] PMID:24333844, PMID:29397936
  docosanoate + CoA + H(+) => docosanoyl-CoA + H2O [RHEA:40783] PMID:39223112
  docosanoate(in) + ATP + H2O => docosanoate(out) + ADP + phosphate + H(+) [RHEA:67092] PMID:39223112
  tetracosanoyl-CoA + H2O => tetracosanoate + CoA + H(+) [RHEA:40787] PMID:39223112
  tetracosanoate(in) + ATP + H2O => tetracosanoate(out) + ADP + phosphate + H(+) [RHEA:67088] PMID:39223112
  hexacosanoyl-CoA + H2O => hexacosanoate + CoA + H(+) [RHEA:40791] PMID:23671276, PMID:39223112
  hexacosanoate(in) + ATP + H2O => hexacosanoate(out) + ADP + phosphate + H(+) [RHEA:67084] PMID:23671276, PMID:39223112
  Regulation: Substrate binding induces the dimerization of NBD domains and stimulation of ATPase activity.
  Location: Peroxisome membrane; Multi-pass membrane protein
  Function: ATP-dependent transporter of the ATP-binding cassette (ABC) family that catalyzes the transport of long- and very-long-chain fatty acyl-CoAs and probably bile acyl-CoAs from the cytosol to the peroxisome matrix for beta-oxydation. Appears to be specifically involved in the peroxisomal transport of branched-chain fatty acyl-CoAs (BCFA-CoAs) and dicarboxylic acyl CoAs (DCA-CoAs) (PubMed:11248239, PubMed:23671276, PubMed:24333844, PubMed:25168382, PubMed:29397936, PubMed:39223112, PubMed:41428872). Has fatty acyl-CoA thioesterase and ATPase activities. Probably hydrolyzes fatty acyl-CoAs into free fatty acids prior to their ATP-dependent transport into peroxisomes.
  Evidence for the pathway: curator inference (PMID:24333844)
